(-)-Isopiperitenone
KEGG compound C02485
Also called: (-)-(4R)-Isopiperitenone

## Properties
  Formula: C10H14O
  Exact mass: 150.1045
  Mol weight: 150.22

## Reactions
  (-)-trans-Isopiperitenol + NAD+ <=> (-)-Isopiperitenone + NADH + H+ (R03261, EC 1.1.1.223)
  (-)-Isopiperitenone + NADPH + H+ <=> (+)-cis-Isopulegone + NADP+ (R06417, EC 1.3.1.82)

## Pathways
  Monoterpenoid biosynthesis (map00902)
  Biosynthesis of secondary metabolites (map01110)

## Classification
  Lipids > PR  Prenol lipids > PR01 Isoprenoids > PR0102 C10 isoprenoids (monoterpenes) > PR010209 Menthane monoterpenoids
  Phytochemical compounds > Terpenoids > Monoterpenoids (C10) > Cyclic monoterpenes

## Cross-references
  CAS: 80995-97-7
  PubChem: 5498
  LIPIDMAPS: LMPR0102090009
  KNApSAcK: C00000809
  PDB-CCD: IT9[PDBj]
  NIKKAJI: J818.274D
